FAD biosynthesis in Methanocorpusculum labreanum (strain ATCC 43576 / DSM 4855 / Z)

Class: Cofactor biosynthesis

Sub-pathway: FAD from FMN
Step 1 of 1: FAD synthase, gene ribL (Mlab_0408), UniProt A2SQH8, EC 2.7.7.2
  FMN + ATP + H(+) = FAD + diphosphate [RHEA:17237]
  Cofactors: a divalent metal cation
  Function: Catalyzes the transfer of the AMP portion of ATP to flavin mononucleotide (FMN) to produce flavin adenine dinucleotide (FAD) coenzyme.
  Evidence for the pathway: by sequence model
